MIBiG BGC0000945: vibriobactin

Organism: Vibrio cholerae O1 biovar El Tor str. N16961 (NCBI taxon 243277)
Biosynthetic class: other
Locus: AE003852.1, positions 2353277-2364087
Annotation: completeness unknown, quality questionable.

Compounds
- vibriobactin: C35H39N5O11, 705.2646 Da; SMILES C[C@@H]1[C@H](N/C(=C/2\C=CC=C(C2=O)O)/O1)C(=O)N(CCCNC(=O)C3C(O/C(=C\4/C=CC=C(C4=O)O)/N3)C)CCCNC(=O)C5=C(C(=CC=C5)O)O; database ids pubchem:5487798

Genes, in cluster order
- VC_2209 (824 aa, - strand): nonribosomal peptide synthetase VibF. predicted role: biosynthetic; domain order Heterocyclization - Heterocyclization
- VC_2210 (AAF95354.1; 271 aa, - strand): vibriobactin utilization protein ViuB. predicted role: other; similar to GB:U11759 PID:531823 SP:Q56646; identified by sequence similarity
- VC_2211 (AAF95355.1; 687 aa, - strand): ferric vibriobactin receptor. predicted role: transport; similar to SP:Q00964 PID:531822; identified by sequence similarity

References: PMID 9371453